# NAD-dependent deacetylase HST1 (HST1, YOL068C, UniProt P53685); also called Homologous to SIR2 protein 1

Organism: Saccharomyces cerevisiae S288C
EC: 2.3.1.286
Location: Nucleus.
General function: Transcription
Specific function: NAD-dependent histone deacetylase involved in telomeric silencing. Histone deacetylase proteins act via the formation of large multiprotein complexes that are responsible for the deacetylation of lysine residues on the N-terminal part of the core histones (H2A, H2B, H3 and H4). Histone deacetylation gives a tag for epigenetic repression and plays an important role in transcriptional regulation, cell cycle progression and developmental events. Restores silencing at HMR in SIR2 mutants when overexpressed. Required to repress middle sporulation genes during vegetative growth. Acts as a sensor of NAD(+) levels and regulator of NAD(+) biosynthesis. Regulates the gene expression of de novo NAD(+) biosynthesis genes

## Reactions
NAD + water <=> hydron + Niacinamide + Adenosine diphosphate ribose

## Gene Ontology
Function: ion binding; cation binding; metal ion binding; transition metal ion binding; zinc ion binding; catalytic activity; NAD binding; hydrolase activity, acting on carbon-nitrogen (but not peptide) bonds; hydrolase activity, acting on carbon-nitrogen (but not peptide) bonds, in linear amides; nucleotide binding; histone deacetylase activity; NAD or NADH binding; NAD-dependent histone deacetylase activity; hydrolase activity; binding
Process: regulation of macromolecule metabolic process; regulation of gene expression; regulation of transcription; cellular process; gene silencing; chromatin silencing; macromolecule metabolic process; macromolecule modification; protein modification process; post-translational protein modification; protein amino acid deacetylation; regulation of transcription, DNA-dependent; biological regulation; metabolic process; regulation of biological process; regulation of metabolic process

## References
PMID 7498786, PMID 8810037, PMID 9178509, PMID 9169874, PMID 10562556, PMID 12972620, PMID 10841563, PMID 11711434, PMID 12612074, PMID 14562095, PMID 14562106